MNXR167107: reaction in the MetaNetX namespace

Reaction: (9Z)-octadecenoyl-CoA + 1-hexadecanoyl-sn-glycero-3-phospho-(1'-sn-glycerol) = CoA + 1-hexadecanoyl-2-(9Z-octadecenoyl)-sn-glycero-3-phospho-(1'-sn-glycerol)
Mass and charge balanced.
Compounds:
- (9Z)-octadecenoyl-CoA (MNXM1364155; chebi:57387), C39H64N7O17P3S, charge -4, SMILES CCCCCCCC/C=C\CCCCCCCC(=O)SCCNC(=O)CCNC(=O)[C@H](O)C(C)(C)COP(=O)([O-])OP(=O)([O-])OC[C@H]1O[C@@H](N2C=NC3=C2N=CN=C3N)[C@H](O)[C@@H]1OP(=O)([O-])[O-]
- 1-hexadecanoyl-sn-glycero-3-phospho-(1'-sn-glycerol) (MNXM6605; chebi:75158), C22H44O9P, charge -1, SMILES CCCCCCCCCCCCCCCC(=O)OC[C@@H](O)COP(=O)([O-])OC[C@@H](O)CO
- CoA (MNXM727276; chebi:57287), C21H32N7O16P3S, charge -4, SMILES CC(C)(COP(=O)([O-])OP(=O)([O-])OC[C@H]1O[C@@H](N2C=NC3=C2N=CN=C3N)[C@H](O)[C@@H]1OP(=O)([O-])[O-])[C@@H](O)C(=O)NCCC(=O)NCCS
- 1-hexadecanoyl-2-(9Z-octadecenoyl)-sn-glycero-3-phospho-(1'-sn-glycerol) (MNXM739918; chebi:72841), C40H76O10P, charge -1, SMILES CCCCCCCC/C=C\CCCCCCCC(=O)O[C@H](COC(=O)CCCCCCCCCCCCCCC)COP(=O)([O-])OC[C@@H](O)CO

The same reaction in each source database:
- Rhea 35891: 1-hexadecanoyl-sn-glycero-3-phospho-(1'-sn-glycerol) + (9Z)-octadecenoyl-CoA = 1-hexadecanoyl-2-(9Z-octadecenoyl)-sn-glycero-3-phospho-(1'-sn-glycerol) + CoA
